Fructose-6-phosphate aldolase (gene FSA, UniProt Q5PK58, HMDBP13298)

Organism: Salmonella enterica subsp. enterica serovar Paratyphi A str. ATCC 9150
EC: 4.1.2.-
Specific function: Catalyzes the reversible formation of fructose 6-phosphate from dihydroxyacetone and D-glyceraldehyde 3-phosphate via an aldolization reaction.
Domains: Transaldolase (PF00923)

Gene Ontology
Biological process: fructose metabolic process
Cellular component: cytoplasm
Molecular function: fructose 6-phosphate aldolase activity

References
PMID 15531882